A KEGG ortholog group

Reactions catalysed
* Formate + Coenzyme F420 <=> CO2 + Reduced coenzyme F420 (R10797)
* Coenzyme B + Coenzyme M + 2 Reduced ferredoxin + 2 CO2 + 2 H+ <=> Coenzyme M 7-mercaptoheptanoylthreonine-phosphate heterodisulfide + 2 Oxidized ferredoxin + 2 Formate (R11944)

Pathways
* Methane metabolism (map00680)
* Metabolic pathways (map01100)
* Microbial metabolism in diverse environments (map01120)
* Carbon metabolism (map01200)

Modules
* Methanogenesis, methanol => methane (M00356)
* Methanogenesis, acetate => methane (M00357)
* Methanogenesis, methylamine/dimethylamine/trimethylamine => methane (M00563)
* Methanogenesis, CO2 => methane (M00567)

Functional classification
* Enzymes > 1. Oxidoreductases > 1.8  Acting on a sulfur group of donors > 1.8.98  With other, known, physiological acceptors > 1.8.98.6  formate:CoB-CoM heterodisulfide,ferredoxin reductase
* Enzymes > 1. Oxidoreductases > 1.17  Acting on CH or CH2 groups > 1.17.98  With other, known, physiological acceptors > 1.17.98.3  formate dehydrogenase (coenzyme F420)

Name of this ortholog: formate dehydrogenase (coenzyme F420) beta subunit
KEGG ortholog K00125
Symbol: fdhB
EC: 1.17.98.3, 1.8.98.6

Cross-references
* COG: COG1035 COG1139
* GO: 0043794

References
* Lupa B et al. Formate-dependent H2 production by the mesophilic methanogen Methanococcus maripaludis. Appl Environ Microbiol 74:6584-90 (2008) doi:10.1128/AEM.01455-08
* Costa KC et al. VhuD facilitates electron flow from H2 or formate to heterodisulfide reductase in Methanococcus maripaludis. J Bacteriol 195:5160-5 (2013) doi:10.1128/JB.00895-13
* Abdul Halim MF et al. Functionally redundant formate dehydrogenases enable formate-dependent growth in Methanococcus maripaludis. J Biol Chem 300:105550 (2024) doi:10.1016/j.jbc.2023.105550
